Dihydrotestosterone
Canis lupus familiaris, Comparative Toxicogenomics Database, MeSH D013196

Interactions in context:
- Dihydrotestosterone promotes the reaction [Hydrogen Peroxide results in decreased activity of SOD2 protein] (PMID 16682413)
